SEED subsystem: Campylobacter Iron Metabolism

Iron is an essential nutrient for all living organisms, as it is a cofactor of many enzymes, and plays an important role in electron transport and redox reactions. Conversely, uncontrolled iron uptake causes iron toxicity and oxidative stress, leading to cessation of growth. Therefore maintenance of iron homeostasis is of critical importance to living organisms. In bacteria, this is usually achieved by balancing the uptake and storage of iron.
Campylobacters have developed iron binding and transport systems which allow them to acquire sufficient iron for growth (See review: van Vliet AH, Ketley JM, Park SF, Penn CW. The role of iron in Campylobacter gene regulation, metabolism and oxidative stress defense. FEMS Microbiol Rev. 2002 Jun;26(2):173-86).

===========SUBSETS OF ROLES:=========================

Iron_transport – 1,2,3,4,5,6,7,8,9,10,11,12,13,14,15,16,17,18,19,20,21,22,23
Iron_storage –24,25,26,27
Iron-responsive_regulatory_systems – 28,29
Ferrous_iron_uptake – 1,2,3
Enterochelin_uptake – 4,5,6,7
Heme_uptake – 8,9,10,11
Ferric_iron_transporter_system - 15,16,17,18

Subsystem: Campylobacter Iron Metabolism

This subsystem's description is:



For more information, please check out the description and the additional notes tabs, below

Literature ReferencesHeme utilization in Campylobacter jejuni. Ridley KA Journal of bacteriology 2006 Nov16980451
The role of iron in Campylobacter gene regulation, metabolism and oxidative stress defense. van Vliet AH FEMS microbiology reviews 2002 Jun12069882
Cloning and characterization of a Campylobacter jejuni iron-uptake operon. Galindo MA Current microbiology 2001 Feb11136137
DiagramFunctional RolesSubsystem SpreadsheetDescriptionAdditional Notes 

Oops! We thought there was a diagram here, but we can't find it. Sorry

Group Alias
Abbrev.Functional RoleReactionsScenario ReactionsGOLiterature
SubsetsColoring
collapsed
expanded


  
CeuECeuDCeuBCeuCCfbpACfbpBCfrAExbBExbDTonBFurFeoAFeoBChuCChuAChuDChuBHIBCorAFTp19PerRBFTChuZHAPCfbpCCfbpLpCjrAPSR

--------------A. Iron transport --------------------------

The soluble ferrous iron (Fe2+) is readily available for bacteria, and requires only transport over the inner membrane of Gram-negative bacteria. In the presence of oxygen at pH≥7, ferrous iron is rapidly converted into ferric iron (Fe3+), which is almost completely insoluble at pH≥7.
In response to iron restriction, many bacterial and fungal species produce small iron-chelating molecules called siderophores, which make chelated or precipitated ferric iron available for acquisition. However, complexed ferric iron poses a problem for Gram-negative bacteria, as ferric iron complexes are too large to be transported through the porins of the outer membrane (OM). Bacteria have solved this by either transporting ferric iron complexes via high-affinity OM receptors, or removing iron from the complex followed by transport over the OM. Transport over the cytoplasmic membrane (CM) is subsequently mediated by ABC transporters.

*1. Ferrous (Fe2+) iron uptake - FeoB and CorA

Transport of ferrous iron requires only a cytoplasmic membrane transporter. The first bacterial ferrous iron-specific transport system identified was the Feo transport system of Escherichia coli. This system consists of the feoAB operon, which encodes a small protein (FeoA) of unknown function, and the FeoB transporter protein.
The C. jejuni genome contains a gene encoding a FeoB homolog (Cj1398), which is located downstream of and probably in an operon with a small gene (Cj1397) encoding a protein of 74 amino acids, which displays only 16% overall identity to the E. coli FeoA protein.

In environments with restricted magnesium availability (e.g. inside eukaryotic cells) CorA has been reported to transport iron. This might be of relevance to C. jejuni, which is invasive. The C. jejuni genome encodes a homolog of CorA (Cj0726c), but this transporter homolog has not been studied so far.

*2. Siderophore uptake - Enterochelin and Ferrichrome

Enterochelin uptake:
Campylobacter species are not thought to produce siderophores, yet they are able to utilize both ferrichrome and enterochelin as sources of iron.
The Ceu (Cj1352–Cj1355) system encodes the components of a binding protein-dependent CM ABC transport system, most likely specific for the siderophore enterochelin ( Ref.2). Phenotypic and genetic analyses of this system showed it to comprise two hydrophobic integral membrane proteins, CeuB (35.5 kDa) and CeuC (34.8 kDa), which may form the cytoplasmic membrane permease, an ATP-binding protein, CeuD (28.8 kDa), and a periplasmic substrate-binding protein, CeuE (34.5 kDa).

Ferrichrome uptake

There seems to be variability between C. jejuni strains with regard to the presence of some of the iron acquisition systems. The cfhuABD operon is not present in the genome of C. jejuni NCTC11168, and was only present in six out of 11 tested strains.

*3. Heme uptake

ChuA - a 70-kDa OM protein, was identified as a Fur- and iron-repressed protein, and showed a significant similarity to OM siderophore receptors of other bacteria. On the C. jejuni NCTC11168 genome, the chuA (Cj1614) gene is followed by the chuB, chuC and chuD (Cj1615–Cj1617) genes, which encode the predicted components of an ABC transporter system. ChuB is a CM permease, ChuC an ATPase and ChuD a periplasmic binding protein ( Ref.3 ).

*4. Other iron uptake systems

CfrA

The iron- and Fur-repressed cfrA (Cj0755) gene was originally identified in C. coli by sequence analysis of the region downstream of one of the two 23S rRNA gene copies. The CfrA protein is similar to a long list of bacterial TonB-dependent OM siderophore receptors. Like the cfhuABD operon, the cfrA gene was not present in all tested strains, and it is tempting to speculate that C. jejuni strains will either contain the cfrA gene or the cfhuABD genes.

Cj0177–Cj0178:


Cj0173c–Cj0176c:

The Cj0173c–Cj0176c genes encode a putative ferric iron transporter system homologous to periplasmic binding protein-dependent iron transport systems of several Gram-negative bacteria. This system was designated the Campylobacter ferric binding protein (Cfbp) system. Based on sequence similarity, CfbpC (Cj0173c) is most likely the ATPase protein, CfbpB the permease protein, and CfbpA the periplasmic binding protein. The cfbp operon is preceded by a small gene encoding a putative lipoprotein of 43 amino acids (including its signal sequence). This protein is not present in other bacterial Cfbp-like systems, and is not homologous to any protein present in the sequence databases.

Cj1658–p19

On the C. jejuni genome, the p19 (Cj1659) gene is preceded by the Cj1658 gene that encodes a putative membrane protein of 75 kDa. Homologs of the Cj1658 and p19 proteins are found on the 102-kb iron uptake pathogenicity island of Y. pestis, and together with the observed iron and Fur regulation of p19, this suggests a role of these proteins in iron uptake of C. jejuni.

*5. Accessory factors

Transport of substrates over membranes consumes energy, and for the OM receptors, this energy is derived from the proton motive force over the CM. The energy is transduced by the TonB protein, which forms a complex with the ExbB and ExbD proteins, and bridges the periplasm to contact the OM receptor.
In C. coli and C. jejuni, a tonB gene (Cj0753c) is located divergently to the cfrA gene. The C. jejuni NCTC11168 genome encodes two other TonB homologs (Cj1630 and Cj0181). It is unknown whether these two genes also exist in C. coli, thus it is possible that the phenotype of the tonB (Cj0753) mutation is C. coli-specific. There are also three exbB and exbD genes, of which two sets (Cj0179–0180 and Cj1628–1629) are transcriptionally coupled to a tonB gene.
-----------------------------------------------------------------------------------------------
B. Iron storage

Iron that is not used directly needs to be stored in a non-reactive state, in order to prevent formation of hydroxyl radicals, thus protecting the cell from iron toxicity.

Ferritin and Bacterioferritin - There are two classes of bacterial iron storage proteins, the ferritins and bacterioferritins. The C. jejuni genome encodes both a ferritin, the Cft (Cj0612c) protein, and one putative bacterioferritin, the Cj1534c protein ( Ref. 5).

Iron binding proteins - There is a family of C. jejuni genes that encode proteins displaying homology to the eukaryotic iron and oxygen binding hemerythrin proteins, and have most or all the iron binding residues conserved. Another iron binding protein, Cj0012c, displays homology to rubrerythrins, a class of proteins which contain a unique combination of a rubredoxin-like [Fe(SCys)4] domain and a non-sulfur oxo-bridged di-iron center.
------------------------------------------------------------------------------------------

C. Campylobacter iron-responsive regulatory systems

Campylobacter has developed two similar and possibly overlapping regulatory mechanisms which both use iron as the environmental signal:
1. Fur - Ferric uptake regulation protein
2. PerR - Peroxide stress regulator

Fur homologs are members of class of metal-responsive regulatory proteins, which are ubiquitous in both Gram-negative and Gram-positive bacteria. These histidine-rich polypeptides regulate important processes like metal homeostasis, oxidative stress defense and acid resistance. In general, Fur homologs have two domains: the C-terminal part is responsible for metal binding and dimerization and the N-terminal part mediates DNA recognition and binding.
Since PerR regulation is also a requirement for full virulence of S. aureus , it is very much possible that PerR plays a similar role in virulence of Campylobacter.

======= REFERENCES:========================================

1. van Vliet AH, Ketley JM, Park SF, Penn CW. The role of iron in Campylobacter gene regulation, metabolism and oxidative stress defense. FEMS Microbiol Rev. 2002 Jun;26(2):173-86. Review.PMID: 12069882

2. P.T. Richardson and S.F. Park , Enterochelin acquisition in Campylobacter coli: characterization of components of a binding-protein-dependent transport system. Microbiology 141 (1995), pp. 3181–3191.

3. J.D. Rock, A.H.M. van Vliet and J.M. Ketley , Haemin uptake in Campylobacter jejuni. Int. J. Med. Microbiol. 291 Suppl. 31 (2001), p. 125.

4. M.A. Galindo, W.A. Day, B.H. Raphael and L.A. Joens , Cloning and characterization of a Campylobacter jejuni iron-uptake operon. Curr. Microbiol. 42 (2001), pp. 139–143.

5. S.N. Wai, K. Nakayama, K. Umene, T. Moriya and K. Amako , Construction of a ferritin-deficient mutant of Campylobacter jejuni: contribution of ferritin to iron storage and protection against oxidative stress. Mol. Microbiol. 20 (1996), pp. 1127–1134.

6. Ridley KA, Rock JD, Li Y, Ketley JM. Heme utilization in Campylobacter jejuni. J Bacteriol. 2006 Nov;188(22):7862-75. Epub 2006 Sep 15. PMID: 16980451
============================================================================================

Literature:
Heme utilization in Campylobacter jejuni. Ridley KA Journal of bacteriology 2006 Nov, PMID 16980451
The role of iron in Campylobacter gene regulation, metabolism and oxidative stress defense. van Vliet AH FEMS microbiology reviews 2002 Jun, PMID 12069882
Cloning and characterization of a Campylobacter jejuni iron-uptake operon. Galindo MA Current microbiology 2001 Feb, PMID 11136137